taurocholate + L-histidine = L-histidocholate + taurine
Rhea reaction RHEA:79103

Participants:
- taurocholate: CHEBI:36257; formula C26H44NO7S, charge -1; SMILES C[C@H](CCC(=O)NCCS(=O)(=O)[O-])[C@H]1CC[C@H]2[C@@H]3[C@H](O)C[C@@H]4C[C@H](O)CC[C@]4(C)[C@H]3C[C@H](O)[C@]12C
- L-histidine [L-histidine zwitterion]: CHEBI:57595; formula C6H9N3O2, charge 0; SMILES [NH3+][C@@H](Cc1c[nH]cn1)C(=O)[O-]
- L-histidocholate: CHEBI:229712; formula C30H46N3O6, charge -1; SMILES C[C@H](CCC(=O)N[C@@H](Cc1c[nH]cn1)C(=O)[O-])[C@H]1CC[C@H]2[C@@H]3[C@H](O)C[C@@H]4C[C@H](O)CC[C@]4(C)[C@H]3C[C@H](O)[C@]12C
- taurine [taurine zwitterion]: CHEBI:507393; formula C2H7NO3S, charge 0; SMILES [NH3+]CCS(=O)(=O)[O-]
Reaction SMILES (left to right): [H][C@@]12C[C@H](O)CC[C@]1(C)[C@@]1([H])C[C@H](O)[C@@]3(C)[C@@]([H])(CC[C@]3([H])[C@H](C)CCC(=O)NCCS(=O)(=O)[O-])[C@]1([H])[C@H](O)C2.[NH3+][C@@H](CC1=CNC=N1)C(=O)[O-]>>[H][C@@]12C[C@H](O)CC[C@]1(C)[C@@]1([H])C[C@H](O)[C@@]3(C)[C@@]([H])(CC[C@]3([H])[C@H](C)CCC(=O)N[C@@H](CC3=CNC=N3)C(=O)[O-])[C@]1([H])[C@H](O)C2.[NH3+]CCS(=O)(=O)[O-]
Status: approved, chemically balanced.
Specific form of: an L-alpha-amino acid + taurocholate = an N-choloyl-L-alpha-amino acid + taurine (RHEA:79091)

Enzymes curated in Swiss-Prot (4 proteins, 4 organisms):
- Bifidobacterium longum subsp. longum (strain ATCC 15707 / DSM 20219 / JCM 1217 / NCTC 11818 / E194b): bsh, Bile salt hydrolase/transferase (P0DXD2; physiological direction left-to-right; experimental; PMID:38326609)
- Clostridium perfringens (strain 13 / Type A): cbh, Bile salt hydrolase/transferase (P54965; physiological direction left-to-right; experimental; PMID:38326608)
- Bifidobacterium animalis subsp. lactis (strain AD011): bsh, Bile salt hydrolase/transferase (B8DUI5; physiological direction left-to-right; by similarity)
- Bifidobacterium longum: bsh, Bile salt hydrolase/transferase (Q9KK62; physiological direction left-to-right; by similarity)

Literature: PMID:38326608, PMID:38326609
